Pathway figure: NFKB signaling pathway and targets of inhibitors against neuroinflammation in AD
Paper: Inflammatory signaling pathways in the treatment of Alzheimer's disease with inhibitors, natural products and metabolites (Review). Yujia Zheng, et al. Int J Mol Med. 2023 Nov;52(5). PMC10558228, F1
Possible Homo sapiens genes, matched automatically to the figure's text: ADIPOR1, CD14, TLR4, MYD88, TRAF6, TNF

Caption: NF-κB signaling pathway and targets of inhibitors against neuroinflammation in AD. 1, rutin; 2, piperlongumine; 3, bee venom; 4, punicalagin; 5, tenuifolin; 6, D4 (a novel piperine derivative); 7, ethanol extract of Bupleurum falcatum; 8, macasiamenene F; 9, miconazole; 10, LD55; 11, the p65 binding domain of glucocorticoid-induced leucine zipper; 12, K284-6111; 13, epigallocatechin-3-gallate; 14, genistein; 15, oxysophoridine; 16, dihydromyricetin; 17, Gx-50; 18, protosappanin A; 19, icariside II; 20, ATP50-3; 21, DL0410; 22, tanshinone IIA; 23, APN; Aβ, amyloid β; LPS, lipopolysaccharide; D-gal, D-galactose; RAGE, receptor for advanced glycation end products; TLRs, Toll-like receptors; AMPK, adenosine 5′-monophosphate-activated protein kinase; MyD88, myeloid differentiation factor 88; TRAF6, TNF receptor associated factor 6; NEMO, NF-κB essential modulator; IKK, IκB kinase.
